Increase, Plasma vitellogenin concentrations leads to Impaired development of, Reproductive organs
Key event relationship 3259, AOP-Wiki
Upstream event: Increase, Plasma vitellogenin concentrations
Downstream event: Impaired development of, Reproductive organs

Part of:
- Estrogen receptor agonism leads to reduced fecundity via increased vitellogenin in the liver (AOP 537)